Ortholog: SARS coronavirus accessory protein 10
KEGG ortholog K24584

[Pathways]
- Viral genome structure (map03230)
- Virion - Coronavirus (map03262)
- Coronavirus disease - COVID-19 (map05171)

[Functional classification]
- KEGG Orthology (KO) > Brite Hierarchies > Viral protein families > Viral proteins
- Viral proteins > +ssRNA viruses > Coronavirus

[References]
- Wu F et al. A new coronavirus associated with human respiratory disease in China. Nature 10.1038/s41586-020-2008-3 (2020) PMID:32015508
